Pentose phosphate pathway in Shewanella sp. (strain W3-18-1)

Class: Carbohydrate degradation

Sub-pathway: D-ribose 5-phosphate from D-ribulose 5-phosphate (non-oxidative stage)
Step 1 of 1: Ribose-5-phosphate isomerase A, gene rpiA (Sputw3181_1013), UniProt A1RGR8, EC 5.3.1.6
  aldehydo-D-ribose 5-phosphate = D-ribulose 5-phosphate [RHEA:14657]
  Evidence for the pathway: by sequence model

Sub-pathway: D-glyceraldehyde 3-phosphate and beta-D-fructose 6-phosphate from D-ribose 5-phosphate and D-xylulose 5-phosphate (non-oxidative stage)
Step 2 of 3: Transaldolase, gene tal (Sputw3181_3116), UniProt A1RMN6, EC 2.2.1.2
  D-sedoheptulose 7-phosphate + D-glyceraldehyde 3-phosphate = D-erythrose 4-phosphate + beta-D-fructose 6-phosphate [RHEA:17053]
  Location: Cytoplasm
  Function: Transaldolase involved in the non-oxidative phase in the pentose phosphate pathway. Catalyzes the reversible conversion of sedoheptulose-7-phosphate and D-glyceraldehyde 3-phosphate into erythrose-4-phosphate and beta-D-fructose 6-phosphate. Transaldolase is important for the balance of metabolites in the pentose-phosphate pathway.
  Evidence for the pathway: by sequence model
